sintGEM: Histidine metabolism
Organism: Sungouiella intermedia
19 reactions and 10 genes.

- 3-aminopropanal + H2O + NAD => beta-alanine + 2 H+ + NADH in the cytoplasm. aldehyde dehydrogenase (3-aminopropanal, NAD) (EC 1.2.1.3), encoded by YMR110C [Seq_5250] or YMR170C [Seq_3263]. PMID 12586697.
- acetaldehyde + H2O + NADP(+) => acetate + 2 H+ + NADPH in the cytoplasm. aldehyde dehydrogenase (acetaldehyde, NADP) (EC 1.2.1.4), encoded by YER073W [Seq_3997]. PMID 15256563.
- acetaldehyde + H2O + NAD => acetate + 2 H+ + NADH in the mitochondrion. aldehyde dehydrogenase (acetylaldehyde, NAD) (EC 1.2.1.5), encoded by YER073W [Seq_3997]. PMID 15256563.
- acetaldehyde + H2O + NADP(+) => acetate + 2 H+ + NADPH in the mitochondrion. aldehyde dehydrogenase (acetylaldehyde, NADP) (EC 1.2.1.5), encoded by YER073W [Seq_3997]. PMID 15256563.
- H2O + indol-3-ylacetaldehyde + NAD => 2 H+ + indole-3-acetate + NADH in the mitochondrion. aldehyde dehydrogenase (indole-3-acetaldehyde, NAD) (EC 1.2.1.5), encoded by YER073W [Seq_3997].
- H2O + indol-3-ylacetaldehyde + NADP(+) => 2 H+ + indole-3-acetate + NADPH in the cytoplasm. aldehyde dehydrogenase (indole-3-acetaldehyde, NADP) (EC 1.2.1.4), encoded by YER073W [Seq_3997].
- H2O + indol-3-ylacetaldehyde + NADP(+) => 2 H+ + indole-3-acetate + NADPH in the mitochondrion. aldehyde dehydrogenase (indole-3-acetaldehyde, NADP) (EC 1.2.1.5), encoded by YER073W [Seq_3997]. PMID 9675847.
- H2O + NAD + phenylacetaldehyde => 2 H+ + NADH + phenylacetic acid in the cytoplasm. aldehyde dehydrogenase (phenylacetaldehyde, NAD) (EC 1.2.1.3), encoded by YMR170C [Seq_3263]. PMID 8801420.
- 4-aminobutanal + H2O + NAD => gamma-aminobutyrate + 2 H+ + NADH in the mitochondrion. Aminobutyraldehyde dehydrogenase (EC 1.2.1.5), encoded by YER073W [Seq_3997].
- ATP + PRPP => 5-phosphoribosyl-ATP + diphosphate in the cytoplasm. ATP phosphoribosyltransferase (EC 2.4.2.17), encoded by YER055C [Seq_2064].
- 5-phosphoribosyl-ATP + H2O => 1-(5-phosphoribosyl)-5'-AMP + diphosphate + H+ in the cytoplasm. phosphoribosyl-ATP pyrophosphatase (EC 1.1.1.23, 3.5.4.19, 3.6.1.31), encoded by YCL030C [Seq_801].
- 1-(5-phosphoribosyl)-5'-AMP + H2O => 1-(5-phospho-D-ribosyl)-5-[(5-phospho-D-ribosylamino)methylideneamino]imidazole-4-carboxamide in the cytoplasm. phosphoribosyl-AMP cyclohydrolase (EC 1.1.1.23, 3.5.4.19, 3.6.1.31), encoded by YCL030C [Seq_801]. PMID 7049842.
- 1-(5-phospho-D-ribosyl)-5-[(5-phospho-D-ribosylamino)methylideneamino]imidazole-4-carboxamide => 5-[(5-phospho-1-deoxy-D-ribulos-1-ylamino)methylideneamino]-1-(5-phospho-D-ribosyl)imidazole-4-carboxamide in the cytoplasm. 1-(5-phosphoribosyl)-5-[(5-phosphoribosylamino)methylideneamino)imidazole-4-carboxamide isomerase (EC 5.3.1.16), encoded by YIL020C [Seq_1789].
- 5-[(5-phospho-1-deoxy-D-ribulos-1-ylamino)methylideneamino]-1-(5-phospho-D-ribosyl)imidazole-4-carboxamide + L-glutamine => AICAR + D-erythro-1-(imidazol-4-yl)glycerol 3-phosphate + H+ + L-glutamate in the cytoplasm. Imidazole-glycerol-3-phosphate synthase (EC 2.4.2.-, 4.1.3.-), encoded by YBR248C [Seq_525].
- D-erythro-1-(imidazol-4-yl)glycerol 3-phosphate => 3-(imidazol-4-yl)-2-oxopropyl dihydrogen phosphate + H2O in the cytoplasm. imidazoleglycerol-phosphate dehydratase (EC 4.2.1.19), encoded by YOR202W [Seq_4334].
- 3-(imidazol-4-yl)-2-oxopropyl dihydrogen phosphate + L-glutamate => 2-oxoglutarate + L-histidinol phosphate in the cytoplasm. histidinol-phosphate transaminase (EC 2.6.1.9), encoded by YIL116W [Seq_535].
- H2O + L-histidinol phosphate => L-histidinol + phosphate in the cytoplasm. histidinol-phosphatase (EC 3.1.3.15), encoded by YFR025C [Seq_1633].
- H2O + L-histidinol + 2 NAD => 3 H+ + L-histidine + 2 NADH in the cytoplasm. histidinol dehydrogenase (EC 1.1.1.23, 3.5.4.19, 3.6.1.31), encoded by YCL030C [Seq_801].
- acetaldehyde + H2O + NAD => acetate + H+ + NADH in the cytoplasm. acetaldehyde dehydrogenase (EC 1.2.1.3), encoded by YMR110C [Seq_5250] or YMR170C [Seq_3263] or YER073W [Seq_3997].

Genes: YIL020C, YMR110C, YMR170C, YER073W, YER055C, YCL030C, YFR025C, YIL116W, YBR248C, YOR202W